GNA15: innate immunity interactions
Curated in InnateDB. Organism: Homo sapiens.

- GNA15 physically interacts with TTC1 (physical interaction). two hybrid, PMID 12748287; anti tag coimmunoprecipitation, kidney cell line, PMID 12748287; gst pull down, PMID 12748287; pull down, PMID 12748287; coimmunoprecipitation, PMID 12748287